MGMT-mediated DNA damage reversal

Organism: Homo sapiens
Source: Reactome R-HSA-5657655; GO: DNA alkylation repair (GO:0006307)

Parent pathway: DNA Damage Reversal

Reactive cellular catabolites can cause DNA damage by 6-O-methylation of guanine. 6-O-methylguanine can pair ambiguously with both C and T, and cause transition mutations. Active reversal of such damage can be facilitated by MGMT, a protein that has 6-O-methylguanine-DNA methyltransferase activity (Mitra and Kaina 1993).
Evidence (PubMed): 8434121

Steps in order:

(1) MGMT binds alkylated DNA containing 6-O-methylguanine
MGMT recognizes and binds DNA containing 6-O-methylguanine in a manner consistent with a helix-loop-wing DNA binding model, where guanine is flipped out in order to bring the methylated oxygen atom close to MGMT active site (Vora et al. 1998, Daniels et al. 2000). Weakened or distorted base-pairs formed by 6-O-methylguanine probably aid in the substrate recognition by MGMT (Duguid et al. 2005). MGMT is stabilized by Zn2+ binding (Daniels et al. 2000).
Equation: 6-OMeG-dsDNA + MGMT:Zn2+ => MGMT:Zn2+:6-OMeG-dsDNA
Compartment: nucleoplasm
Where:
  MGMT:Zn2+ = complex of Zn2+, MGMT
  MGMT:Zn2+:6-OMeG-dsDNA = complex of 6-OMeG-dsDNA, MGMT:Zn2+
Evidence (PubMed): 10747039, 9672037, 8434121, 15964013
Follows, from another pathway: Triazenes produce DNA damage in the form of O6-methylguanine (in Reversible DNA damage induced by alkylating chemotherapeutic drugs)
Next: step 2

(2) MGMT/hAGT mediated DNA Damage Reversal
MGMT, just like its E.coli homolog Ada, is an O-6-methylguanine transferase (Lindahl et al. 1983, Moore et al. 1994) that removes the methyl group from the guanine and transfers it to the cysteine residue at position 145 on the protein itself. MGMT thus methylated is not regenerated, as the S-methylcysteine is very stable. This is an energetically expensive approach to DNA repair as one entire protein molecule is sacrificed per lesion that is corrected in this manner (Rasimas et al. 2004, Tubbs et al. 2007, Mitra and Kaina 1993).
Equation: MGMT:Zn2+:6-OMeG-dsDNA => MetC-MGMT:Zn2+ + Double Strand DNA
Compartment: nucleoplasm
Enzyme or catalyst: MGMT:Zn2+:6-OMeG-dsDNA, methylated-DNA-[protein]-cysteine S-methyltransferase activity (active unit: MGMT:Zn2+) (EC 2.1.1.63)
Where:
  MetC-MGMT:Zn2+ = complex of MetC-MGMT, Zn2+
  MetC-MGMT: with S-methyl-L-cysteine at 145
Evidence (PubMed): 6765195, 17485252, 14691244, 8156986, 8434121

Genes (1): MGMT